Organism: Trichodesmium erythraeum (strain IMS101)

Sub-pathway: (S)-tetrahydrodipicolinate from L-aspartate
Step 4 of 4: 4-hydroxy-tetrahydrodipicolinate reductase, gene dapB (Tery_3623), UniProt Q10YI1, EC 1.17.1.8
  (S)-2,3,4,5-tetrahydrodipicolinate + NAD(+) + H2O = (2S,4S)-4-hydroxy-2,3,4,5-tetrahydrodipicolinate + NADH + H(+) [RHEA:35323]
  (S)-2,3,4,5-tetrahydrodipicolinate + NADP(+) + H2O = (2S,4S)-4-hydroxy-2,3,4,5-tetrahydrodipicolinate + NADPH + H(+) [RHEA:35331]
  Location: Cytoplasm
  Function: Catalyzes the conversion of 4-hydroxy-tetrahydrodipicolinate (HTPA) to tetrahydrodipicolinate.
  Evidence for the pathway: by sequence model

Sub-pathway: LL-2,6-diaminopimelate from (S)-tetrahydrodipicolinate (aminotransferase route)
Step 1 of 1: LL-diaminopimelate aminotransferase, gene dapL (Tery_3293), UniProt Q10ZC3, EC 2.6.1.83
  (2S,6S)-2,6-diaminopimelate + 2-oxoglutarate = (S)-2,3,4,5-tetrahydrodipicolinate + L-glutamate + H2O + H(+) [RHEA:23988]
  Cofactors: pyridoxal 5'-phosphate
  Function: Involved in the synthesis of meso-diaminopimelate (m-DAP or DL-DAP), required for both lysine and peptidoglycan biosynthesis. Catalyzes the direct conversion of tetrahydrodipicolinate to LL-diaminopimelate.
  Evidence for the pathway: by sequence model

Sub-pathway: DL-2,6-diaminopimelate from LL-2,6-diaminopimelate
Step 1 of 1: Diaminopimelate epimerase, gene dapF (Tery_1173), UniProt Q116P1, EC 5.1.1.7
  (2S,6S)-2,6-diaminopimelate = meso-2,6-diaminopimelate [RHEA:15393]
  Location: Cytoplasm
  Evidence for the pathway: by sequence model

Pathway: L-lysine biosynthesis via DAP pathway (amino-acid biosynthesis) in Trichodesmium erythraeum (strain IMS101).
